Ovarian steroidogenesis
KEGG reference pathway map04913
Class: Organismal Systems > Endocrine system

The ovarian steroids, 17-beta estradiol (E2) and progesterone (P4), are critical for normal uterine function, establishment and maintenance of pregnancy, and mammary gland development. Furthermore, the local effects that are essential for normal ovarian physiology are dependent on the endocrine, paracrine, and autocrine actions of E2, P4, and androgens. In most mammals (including humans and mice), ovarian steroidogenesis occurs according to the two-cell/two-gonadotropin theory. This theory describes how granulosa and theca cells work together to make the ovarian steroids. Theca cells respond to LH signaling by increasing the expression of enzymes necessary for the conversion of cholesterol to androgens, such as androstenedione (A) and testosterone (T). Granulosa cells respond to FSH signaling by increasing the expression of enzymes necessary for the conversion of theca-derived androgens into estrogens (E2 and estrone).

[Interactions and regulation]
* CGA/LHB activates LHCGR.
* LHCGR activates GNAS.
* GNAS activates ADCY1 group (ADCY1, ADCY2, ADCY3, ADCY4, ADCY5, ADCY6, ADCY7, ADCY8, ADCY9) and PLA2G4.
* ADCY1 group activates 3',5'-Cyclic AMP.
* 3',5'-Cyclic AMP activates PKA, PLA2G4 and ACOT1_2_4.
* PKA indirectly induces expression of STAR, CYP17A and HSD3B.
* INS activates INSR.
* IGF1 activates IGF1R.
* CGA/FSHB activates FSHR.
* FSHR activates GNAS.
* PKA indirectly induces expression of CYP19A, HSD17B2/AKR1C3 and HSD17B1/HSD17B7.

[Orthologs on the map]
* 17beta-estradiol 17-dehydrogenase (HSD17B1, K00044) [EC 1.1.1.62]: human HSD17B1
* 3beta-hydroxy-Delta5-steroid dehydrogenase / steroid Delta-isomerase (HSD3B, K00070) [EC 1.1.1.145, 5.3.3.1]: human HSD3B1, HSD3B2
* arachidonate 5-lipoxygenase (ALOX5, K00461) [EC 1.13.11.34]: human ALOX5
* cholesterol monooxygenase (side-chain-cleaving) (CYP11A, K00498) [EC 1.14.15.6]: human CYP11A1
* steroid 17alpha-monooxygenase / 17alpha-hydroxyprogesterone deacetylase (CYP17A, K00512) [EC 1.14.14.19, 1.14.14.32]: human CYP17A1
* acyl-coenzyme A thioesterase 1/2/4 (ACOT1_2_4, K01068) [EC 3.1.2.2]: human ACOT2, ACOT7, ACOT4, ACOT1; budding yeast TES1
* aldo-keto reductase family 1 member C3 (AKR1C3, K04119) [EC 1.1.1.51, 1.1.1.188, 1.1.1.213, 1.1.1.357]: human AKR1C8, AKR1C3
* follicle stimulating hormone receptor (FSHR, K04247): human FSHR
* lutropin-choriogonadotropic hormone receptor (LHCGR, K04248): human LHCGR
* protein kinase A (PKA, K04345) [EC 2.7.11.11]: human PRKACA, PRKACB, PRKACG, PRKX; budding yeast TPK1, TPK3, TPK2
* insulin (INS, K04526): human INS
* insulin receptor (INSR, CD220, K04527) [EC 2.7.10.1]: human INSR
* guanine nucleotide-binding protein G(s) subunit alpha (GNAS, K04632): human GNAS
* insulin-like growth factor 1 receptor (IGF1R, CD221, K05087) [EC 2.7.10.1]: human IGF1R
* follitropin subunit beta (FSHB, K05250): human FSHB
* insulin-like growth factor 1 (IGF1, K05459): human IGF1
* bone morphogenetic protein 15 (BMP15, GDF9B, K05498): human BMP15
* cytochrome P450 family 1 subfamily A1 (CYP1A1, K07408) [EC 1.14.14.1]: human CYP1A1
* cytochrome P450 family 1 subfamily B1 (CYP1B1, K07410) [EC 1.14.14.1]: human CYP1B1
* cytochrome P450 family 2 subfamily J (CYP2J, K07418) [EC 1.14.14.1, 1.14.14.73, 1.14.14.74, 1.14.14.75]: human CYP2J2
* aromatase (CYP19A, K07434) [EC 1.14.14.14]: human CYP19A1
* adenylate cyclase 1 (ADCY1, K08041) [EC 4.6.1.1]: human ADCY1
* adenylate cyclase 2 (ADCY2, K08042) [EC 4.6.1.1]: human ADCY2
* adenylate cyclase 3 (ADCY3, K08043) [EC 4.6.1.1]: human ADCY3
* adenylate cyclase 4 (ADCY4, K08044) [EC 4.6.1.1]: human ADCY4
* adenylate cyclase 5 (ADCY5, K08045) [EC 4.6.1.1]: human ADCY5
* adenylate cyclase 6 (ADCY6, K08046) [EC 4.6.1.1]: human ADCY6
* adenylate cyclase 7 (ADCY7, K08047) [EC 4.6.1.1]: human ADCY7
* adenylate cyclase 8 (ADCY8, K08048) [EC 4.6.1.1]: human ADCY8
* adenylate cyclase 9 (ADCY9, K08049) [EC 4.6.1.1]: human ADCY9
* lutropin subunit beta (LHB, K08521): human LHB
* glycoprotein hormones alpha chain (CGA, K08522): human CGA
* prostaglandin-endoperoxide synthase 2 (PTGS2, COX2, K11987) [EC 1.14.99.1]: human PTGS2
* low-density lipoprotein receptor (LDLR, K12473): human LDLR
* 17beta-estradiol 17-dehydrogenase / 3alpha(17beta)-hydroxysteroid dehydrogenase (NAD+) (HSD17B2, K13368) [EC 1.1.1.62, 1.1.1.239]: human HSD17B2
* 17beta-estradiol 17-dehydrogenase / 3beta-hydroxysteroid 3-dehydrogenase (HSD17B7, K13373) [EC 1.1.1.62, 1.1.1.270]: human HSD17B7
* scavenger receptor class B, member 1 (SCARB1, K13885): human SCARB1
* cytosolic phospholipase A2 (PLA2G4, CPLA2, K16342) [EC 3.1.1.4]: human PLA2G4B, PLA2G4E, PLA2G4F, PLA2G4D, PLA2G4A, PLA2G4C, JMJD7-PLA2G4B
* bone morphogenetic protein 6 (BMP6, K16620): human BMP6
* steroidogenic acute regulatory protein, mitochondrial (STAR, K16931): human STAR

[Compounds]
* Cholesterol (C00187)
* Arachidonate (C00219)
* Androstenedione (C00280)
* Progesterone (C00410)
* Estrone (C00468)
* Testosterone (C00535)
* 3',5'-Cyclic AMP (C00575)
* Prostaglandin F2alpha (C00639)
* Estradiol-17beta (C00951)
* 17alpha-Hydroxyprogesterone (C01176)
* Dehydroepiandrosterone (C01227)
* Pregnenolone (C01953)
* Arachidonyl-CoA (C02249)
* Cholesterol ester (C02530)
* Androstenediol (C04295)
* 17alpha-Hydroxypregnenolone (C05138)
* 2-Hydroxyestradiol (C05301)
* 5(S)-HPETE (C05356)
* 15(S)-HPETE (C05966)
* 4-Hydroxy-17beta-estradiol (C14209)
* 5,6-EET (C14768)
* 8,9-EET (C14769)
* 11,12-EET (C14770)
* 12(S)-HETE (C14777)

[Related pathways]
* Steroid hormone biosynthesis (map00140)
* TGF-beta signaling pathway (map04350)
* Insulin signaling pathway (map04910)
* GnRH signaling pathway (map04912)

[Cross-references]
* GO: 0050810

[References]
* Havelock JC et al. Ovarian granulosa cell lines. Mol Cell Endocrinol 228:67-78 (2004) doi:10.1016/j.mce.2004.04.018
* Stocco DM et al. Multiple signaling pathways regulating steroidogenesis and steroidogenic acute regulatory protein expression: more complicated than we thought. Mol Endocrinol 19:2647-59 (2005) doi:10.1210/me.2004-0532
* Wen X et al. Estradiol, progesterone, testosterone profiles in human follicular fluid and cultured granulosa cells from luteinized pre-ovulatory follicles. Reprod Biol Endocrinol 8:117 (2010) doi:10.1186/1477-7827-8-117
* Erickson GF and Shimasaki S. The physiology of folliculogenesis: the role of novel growth factors. Fertil Steril 76:943-9 (2001) doi:10.1016/S0015-0282(01)02859-X
* Wood JR and Strauss JF 3rd. Multiple signal transduction pathways regulate ovarian steroidogenesis. Rev Endocr Metab Disord 3:33-46 (2002) doi:10.1023/A:1012748718150
* Drummond AE. The role of steroids in follicular growth. Reprod Biol Endocrinol 4:16 (2006) doi:10.1186/1477-7827-4-16
* Craig ZR et al. Endocrine-disrupting chemicals in ovarian function: effects on steroidogenesis, metabolism and nuclear receptor signaling. Reproduction 142:633-46 (2011) doi:10.1530/REP-11-0136
* Young JM and McNeilly AS. Theca: the forgotten cell of the ovarian follicle. Reproduction 140:489-504 (2010) doi:10.1530/REP-10-0094
* Diamanti-Kandarakis E et al. Defects in insulin signaling pathways in ovarian steroidogenesis and other tissues in polycystic ovary syndrome (PCOS). J Steroid Biochem Mol Biol 109:242-6 (2008) doi:10.1016/j.jsbmb.2008.03.014
* Spicer LJ. Receptors for insulin-like growth factor-I and tumor necrosis factor-alpha are hormonally regulated in bovine granulosa and thecal cells. Anim Reprod Sci 67:45-58 (2001) doi:10.1016/S0378-4320(01)00114-2
* Wang X and Stocco DM. Cyclic AMP and arachidonic acid: a tale of two pathways. Mol Cell Endocrinol 158:7-12 (1999) doi:10.1016/S0303-7207(99)00130-6
* Wang X et al. The involvement of epoxygenase metabolites of arachidonic acid in cAMP-stimulated steroidogenesis and steroidogenic acute regulatory protein gene expression. J Endocrinol 190:871-8 (2006) doi:10.1677/joe.1.06933
* Miyoshi T et al. Differential regulation of steroidogenesis by bone morphogenetic proteins in granulosa cells: involvement of extracellularly regulated kinase signaling and oocyte actions in follicle-stimulating hormone-induced estrogen production. Endocrinology 148:337-45 (2007) doi:10.1210/en.2006-0966
* Otsuka F et al. Biological function and cellular mechanism of bone morphogenetic protein-6 in the ovary. J Biol Chem 276:32889-95 (2001) doi:10.1074/jbc.M103212200
* Shimasaki S et al. The bone morphogenetic protein system in mammalian reproduction. Endocr Rev 25:72-101 (2004) doi:10.1210/er.2003-0007
* Lukacik P et al. Structure and function of human 17beta-hydroxysteroid dehydrogenases. Mol Cell Endocrinol 248:61-71 (2006) doi:10.1016/j.mce.2005.12.007
* PubMed ids linked to this entry: 10630400, 11408113, 11447221, 11704115, 11883103, 14769828, 15541573, 15831519, 16414178, 16603089, 17003287, 17008391, 18440223, 20628033, 20937107, 21862696
